FTL
Organism: Homo sapiens
Protein name: Ferritin light chain

Receptors in cell-cell communication lists:
SCARA5 (Scavenger receptor class A member 5): listed by CellPhoneDB v5, ConnectomeDB2025; ligand-receptor; PMID 32907880